MetaCyc pathway: nicotine degradation IV

22 reactions in ModelSEED biochemistry, ordered through shared intermediates.

1. rxn23373 | pesudooxynicotine oxidase | H2O + O2 + 1-butanone, 4-(methylamino)-1-(3-pyridinyl)- => H2O2 + Methanamine + 4-Oxo-1-(3-pyridyl)-1-butanone | EC 1.4.3.-, 1.4.3.24
2. rxn23374 | 3-succinoylsemialdehyde-pyridine dehydrogenase | H2O + NADP + 4-Oxo-1-(3-pyridyl)-1-butanone => NADPH + 2 H+ + 3-Succinoylpyridine | EC 1.2.1.-, 1.2.1.83; dG'0 -8.6 +/- 0.4 kcal/mol (eQuilibrator)
3. rxn26790 | RXN66-141.c | gamma-Hydroxy-3-pyridinebutanoate => 2 H+ + 3-Succinoylpyridine | dG'0 -7.1 +/- 0.5 kcal/mol (eQuilibrator)
4. rxn26791 | RXN66-142.c | gamma-Hydroxy-3-pyridinebutanoate <=> H2O + 4-(3-pyridyl)-3-butenoate | dG'0 0.6 +/- 0.4 kcal/mol (eQuilibrator)
5. rxn26792 | RXN66-144.c | 2 H+ + 4-(3-pyridyl)-3-butenoate <=> 4-(3-pyridyl)-butanoate | dG'0 -2.0 +/- 0.5 kcal/mol (eQuilibrator)
6. rxn26793 | RXN66-145.c | 4-(3-pyridyl)-butanoate => 2-(3-pyridyl)acetic acid
7. rxn26796 | RXN66-147.c | 1-butanone, 4-(methylamino)-1-(3-pyridinyl)- => 2'-hydroxynicotine
8. rxn43158 | unnamed reaction | gamma-Hydroxy-3-pyridinebutanoate + Acceptor <=> 3-Succinoylpyridine + Donor-H2
9. rxn26778 | RXN66-101.c | Formaldehyde + 2 H+ + Nornicotine => H2O + Nicotine
10. rxn26794 | RXN66-146.c | O2 + Nicotine + Reduced-Flavoproteins <=> H2O + H+ + 2'-hydroxynicotine + Oxidized-Flavoproteins | EC 1.14.14.1
11. rxn26779 | RXN66-103.c | H2O + Nornicotine => 5 H+ + demethylcotinine
12. rxn26780 | RXN66-104.c | demethylcotinine => 4-(3-pyridyl)-4-oxobutyramide
13. rxn26781 | RXN66-105.c | 4-(3-pyridyl)-4-oxobutyramide => 3-Succinoylpyridine | dG'0 -60.2 +/- 1.6 kcal/mol (dGPredictor)
14. rxn26993 | RXN66-61.c | Nicotine + Reduced-Flavoproteins <=> 5 H+ + (S)-1-(methylene-11C)-2-(3-pyridinyl)pyrrolidinium + Oxidized-Flavoproteins | EC 1.14.14.1
15. rxn26995 | aldehyde oxidase | H2O + O2 + (S)-1-(methylene-11C)-2-(3-pyridinyl)pyrrolidinium => H2O2 + H+ + cotinine | EC 1.2.3.-, 1.2.3.1
16. rxn26996 | RXN66-81.c | NADPH + O2 + Nicotine => H2O + NADP + nicotine N'-oxide | EC 1.14.13.8
17. rxn26998 | RXN66-83.c | UDPglucuronate + Nicotine <=> UDP + H+ + nicotine-glucuronide | EC 2.4.1.17
18. rxn40542 | unnamed reaction | H2O + Nicotine + Acceptor <=> Formaldehyde + Nornicotine + Donor-H2
19. rxn45575 | unnamed reaction | H2O + Nornicotine + 2 Acceptor <=> H+ + demethylcotinine + 2 Donor-H2
20. rxn40769 | unnamed reaction | 4-(3-pyridyl)-butanoate + Acceptor <=> 4-(3-pyridyl)-3-butenoate + Donor-H2 | EC 1.1.-.-
21. rxn43479 | unnamed reaction | O2 + Nicotine + Reduced flavin <=> 2 H2O + H+ + Flavin + (S)-1-(methylene-11C)-2-(3-pyridinyl)pyrrolidinium
22. rxn47212 | unnamed reaction | O2 + Nicotine + Reduced flavin <=> H2O + H+ + Flavin + 2'-hydroxynicotine

Classes: Nicotine Degradation; Degradation/Utilization/Assimilation-Other; Degradation/Utilization/Assimilation